DHX38 (DEAH (Asp-Glu-Ala-His) box polypeptide 38)
Signalling relations curated in SPIKE. Organism: Homo sapiens.

Member of: Spliceosomal A Complex (complex); Ligated exon containing complex (complex); 3' end cleaved, ligated exon containing complex (complex); Spliceosomal active C complex with lariat containi (complex)
Interacts with: RNPS1 (Y2H) [PMID 17145710, 17353931]